Curated chemical-gene interactions, Comparative Toxicogenomics Database
Organism: Drosophila melanogaster

The compound results in increased expression of mRNA:
- Keap1, p38a, Prx2, Sod1 (PMID 26117601)

The compound results in decreased expression of mRNA:
- Cat, Cyp18a1, Trxr1 (PMID 26117601)

The compound results in decreased activity of protein:
- Ace, Pbgs (PMID 26117601)

The compound results in increased activity of protein:
- Cat (PMID 26117601)

Effects on cell and tissue processes:
- the compound results in decreased glutathione transferase activity (PMID 26117601)
- the compound results in increased reactive nitrogen species metabolic process (PMID 26117601)
- the compound results in increased reactive oxygen species biosynthetic process (PMID 26117601)

Compound: 4-vinyl-1-cyclohexene dioxide (MeSH C012606)
